Eid2 (MGI:MGI:2681174)
GO-CAM causal activity model. Organism: Mus musculus.

Annotated activities:
- Eid2 acts causally upstream of or within negative regulation of transcription by RNA polymerase II [PMID 14585496]
Other statements:
- Eid2 (located in nucleus) [PMID 14585496]